Pathway figure: KEGG pathway (FDR < 0.05) enriched by the 289 differentially expressed genes in drug group compared to model group
Paper: Zuo Gui Wan Alters Expression of Energy Metabolism Genes and Prevents Cell Death in High-Glucose Loaded Mouse Embryos. Qi Liang, et al. Evid Based Complement Alternat Med. 2018;2018:2409471. PMC6036835, F5
Candidate Homo sapiens genes, from OCR of the figure and alias matching: CACNG7, COX6B2, COX7A2, ATP6V1C1, COXFA4, RPL37, RPS15A, RPL34, MRPL27, MRPL2, MRPS21

Caption: KEGG pathway (FDR < 0.05) enriched by the 289 differentially expressed genes in drug group compared to model group. Red means upregulated, while green means downregulated. Big dots represent the enriched pathways and big red words are the names of these pathways. Small red dots show the upregulated genes and the related red words are downregulated gene names. Small green dots show the downregulated genes and the related green words are downregulated gene names.
